Pathway: malonyl-CoA biosynthesis
Organism: Acinetobacter baumannii (strain SDF)

Class: Lipid metabolism

Sub-pathway: malonyl-CoA from acetyl-CoA
Step 1 of 1: Acetyl-coenzyme A carboxylase carboxyl transferase subunit alpha, gene accA (ABSDF2901), UniProt B0VV78, EC 2.1.3.15
  N(6)-carboxybiotinyl-L-lysyl-[protein] + acetyl-CoA = N(6)-biotinyl-L-lysyl-[protein] + malonyl-CoA [RHEA:54728]
  Location: Cytoplasm
  Evidence for the pathway: by sequence model
Step 1 of 1: Acetyl-coenzyme A carboxylase carboxyl transferase subunit beta, gene accD (ABSDF0574), UniProt B0VRF9, EC 2.1.3.15
  N(6)-carboxybiotinyl-L-lysyl-[protein] + acetyl-CoA = N(6)-biotinyl-L-lysyl-[protein] + malonyl-CoA [RHEA:54728]
  Cofactors: Zn(2+)
  Location: Cytoplasm
  Function: Component of the acetyl coenzyme A carboxylase (ACC) complex. Biotin carboxylase (BC) catalyzes the carboxylation of biotin on its carrier protein (BCCP) and then the CO(2) group is transferred by the transcarboxylase to acetyl-CoA to form malonyl-CoA.
  Evidence for the pathway: by sequence model
